Mazemondet2012 - beta-catenin dynamics in human neural progenitor cells (BioModels MODEL1303140000)

Publication: Elucidating the sources of β-catenin dynamics in human neural progenitor cells. | Mazemondet O, John M, Leye S, Rolfs A, Uhrmacher AM | PloS one , 0/ 2012 , Volume 7 , pages: e42792 , PubMed ID: 22952611 | Modelling and Simulation Group, Institute of Computer Science, University of Rostock, Rostock, Germany. | Human neural progenitor cells (hNPCs) form a new prospect for replacement therapies in the context of neurodegenerative diseases. The Wnt/β-catenin signaling pathway is known to be involved in the differentiation process of hNPCs. RVM cells form a common cell model of hNPCs for in vitro investigation. Previous observations in RVM cells raise the question of whether observed kinetics of the Wnt/β-catenin pathway in later differentiation phases are subject to self-induced signaling. However, a concern when investigating RVM cells is that experimental results are possibly biased by the asynchrony of cells w.r.t. the cell cycle. In this paper, we present, based on experimental data, a computational modeling study on the Wnt/β-catenin signaling pathway in RVM cell populations asynchronously distributed w.r.t. to their cell cycle phases. Therefore, we derive a stochastic model of the pathway in single cells from the reference model in literature and extend it by means of cell populations and cell cycle asynchrony. Based on this, we show that the impact of the cell cycle asynchrony on wet-lab results that average over cell populations is negligible. We then further extend our model and the thus-obtained simulation results provide additional evidence that self-induced Wnt signaling occurs in RVM cells. We further report on significant stochastic effects that directly result from model parameters provided in literature and contradict experimental observations.

Format: SBML (L2V4)

Annotations: is (1 statement); BioModels Database MODEL1303140000; hasTaxon (1 statement); Taxonomy Homo sapiens; hasProperty (1 statement); Mathematical Modelling Ontology Ordinary differential equation model; isVersionOf (1 statement); occursIn (1 statement); Brenda Tissue Ontology midbrain